formestane
Homo sapiens, Comparative Toxicogenomics Database, MeSH C014594

Formestane metabolite results in increased expression of mRNA:
- AR, ESR1 (PMID 29702199)

Formestane results in decreased activity of protein:
- CYP19A1 (PMID 10806373)
- HSD17B1 (PMID 15876411)

Formestane analog results in increased expression of mRNA:
- AR (PMID 29702199)

Formestane results in increased expression of mRNA:
- AR (PMID 29702199)

Interactions in context:
- formestane metabolite inhibits the reaction [Dihydrotestosterone results in increased expression of AR mRNA] (PMID 29702199)
- formestane inhibits the reaction [Atrazine results in increased activity of CYP19A1 protein] (PMID 10746939)
- formestane inhibits the reaction [CYP19A1 protein affects the chemical synthesis of 2-ethylidene-1,5-dimethyl-3,3-diphenylpyrrolidine] (PMID 15242824)
- formestane inhibits the reaction [CYP19A1 protein affects the metabolism of Methadone] (PMID 15242824)
- formestane inhibits the reaction [propazine results in increased activity of CYP19A1 protein] (PMID 10746939)
- formestane inhibits the reaction [Simazine results in increased activity of CYP19A1 protein] (PMID 10746939)
- [formestane results in decreased activity of CYP19A1 protein] which results in decreased abundance of Estrone (PMID 38403145)
